Curated chemical-gene interactions, Comparative Toxicogenomics Database
Organism: Mus musculus

The compound results in increased expression of mRNA:
- Gsta4, Gstm1, Gstm2, Gstm3, Gstm4, Gstm6, Gstt1, Mgst1, Mgst3 (PMID 18723825)
- Abcc2, Abcc3, Abcc4, Abcc5, Abcc6 (PMID 15833929)
- Ces1g, Ces2a, Ces2b, Ces2c (PMID 22429928)
- Aldh1a1, Aldh1a7, Aldh1b1 (PMID 17998271)
- Nqo1, Slco2b1 (PMID 15919853)
- Ugt1a1, Ugt1a5 (PMID 19144771)
- Cyp2b10 (PMID 17627975)
- Hmox1 (PMID 25690736)

The compound results in increased expression of protein:
- Gsta1, Gsta2, Gsta3, Gsta4, Gstm1, Gstm5, Nqo1 (PMID 11309284)
- Hmox1 (PMID 25690736)
- Prdx1 (PMID 16880205)

The compound affects the activity of protein:
- Nfe2l2 (PMID 11309284)

The compound results in decreased expression of mRNA:
- Slco1a1 (PMID 15919853)

Interactions in context:
- [the compound results in increased activity of NFE2L2 protein] which results in increased expression of ABCC2 mRNA (PMID 15833929)
- [the compound results in increased activity of NFE2L2 protein] which results in increased expression of ABCC3 mRNA (PMID 15833929)
- [the compound results in increased activity of NFE2L2 protein] which results in increased expression of ABCC4 mRNA (PMID 15833929)
- [the compound results in increased activity of NFE2L2 protein] which results in increased expression of ABCC5 mRNA (PMID 15833929)
- [the compound results in increased activity of NFE2L2 protein] which results in increased expression of ABCC6 mRNA (PMID 15833929)
- [the compound results in increased expression of PRDX1 protein] which results in increased phosphorylation of MAPK14 protein (PMID 16880205)
- the compound binds to and results in increased activity of NFE2L2 protein (PMID 15919853)
- the compound binds to and results in increased activity of NR1I2 protein (PMID 21115097)

Compound: Ethoxyquin (MeSH D005015)
